Category: Heterotaxy Syndrome
Organism: Homo sapiens
Source: DisGeNet, disease

Members (5):
- ACVR2B, CRIPTO, GDF1, LEFTY2, MMP21